Regulon: VanR regulon
Species: Chromohalobacter salexigens DSM 3043
Database: RegPrecise 3
Biological process: Vanillate utilization
Effector: Vanillate
Regulator family: GntR/Others
Regulator locus tag: Csal_0345
Regulog: VanR - Oceanospirillales/Alteromonadales
Regulator type: Transcription factor
Regulation mode: repressor
Size: 3 genes in 2 operons
Method: comparative genomics reconstruction; positions are relative to the first gene's start codon

Regulated operons:
Operon vanR
  Sites: TTTGGATCCAAA at -91 (score 5); GTTGGATCCAAA at -39 (score 4.6)
  vanR (Csal_0345): Transcriptional regulator for ferulate or vanillate catabolism, GntR family
Operon vanA-vanB
  Sites: TTTGGATCCAAC at -99 (score 4.9); TTTGGATCCAAA at -47 (score 5)
  vanA (Csal_0344): Vanillate O-demethylase oxygenase subunit (EC 1.14.13.82)
  vanB (Csal_0343): Vanillate O-demethylase oxidoreductase (EC 1.14.13.-)
